Reaction: UDP (MNXM1102128) + N-Acetyl-D-glucosaminyl-1,3-beta-D-galactosyl-1,4-N-acetyl-beta-D-glucosaminyl-1,3-beta-D-galactosyl-1,4-beta-D-glucosylceramide (MNXM735536) = UDP-N-acetyl-alpha-D-glucosamine (MNXM1104529) + D-Galactosyl-1,4-N-acetyl-beta-D-glucosaminyl-1,3-beta-D-galactosyl- 1,4-beta-D-glucosylceramide (MNXM91545)
Not balanced or not checked.
Compounds:
- UDP (MNXM1102128; chebi:58223), C9H11N2O12P2, charge -3, SMILES O=C1C=CN([C@@H]2O[C@H](COP(=O)([O-])OP(=O)([O-])[O-])[C@@H](O)[C@H]2O)C(=O)N1
- N-Acetyl-D-glucosaminyl-1,3-beta-D-galactosyl-1,4-N-acetyl-beta-D-glucosaminyl-1,3-beta-D-galactosyl-1,4-beta-D-glucosylceramide (MNXM735536; keggC:C04938), C53H92N3O28*, charge 0, SMILES [*]C(=O)NC(CO[C@@H]1O[C@H](CO)[C@@H](O[C@@H]2O[C@H](CO)[C@H](O)[C@H](O[C@@H]3O[C@H](CO)[C@@H](O[C@@H]4O[C@H](CO)[C@H](O)[C@H](O[C@@H]5O[C@H](CO)[C@@H](O)[C@H](O)[C@H]5NC(C)=O)[C@H]4O)[C@H](O)[C@H]3NC(C)=O)[C@H]2O)[C@H](O)[C@H]1O)C(O)/C=C/CCCCCCCCCCCCC
- UDP-N-acetyl-alpha-D-glucosamine (MNXM1104529; chebi:57705), C17H25N3O17P2, charge -2, SMILES CC(=O)N[C@H]1[C@@H](OP(=O)([O-])OP(=O)([O-])OC[C@H]2O[C@@H](N3C=CC(=O)NC3=O)[C@H](O)[C@@H]2O)O[C@H](CO)[C@@H](O)[C@@H]1O
- D-Galactosyl-1,4-N-acetyl-beta-D-glucosaminyl-1,3-beta-D-galactosyl- 1,4-beta-D-glucosylceramide (MNXM91545; seedM:cpd02994), C45H79N2O23*, charge 0, SMILES [*]C(=O)N[C@@H](CO[C@@H]1O[C@H](CO)[C@@H](O[C@@H]2O[C@H](CO)[C@H](O)[C@H](O[C@@H]3O[C@H](CO)[C@@H](O[C@@H]4O[C@H](CO)[C@H](O)[C@H](O)[C@H]4O)[C@H](O)[C@H]3NC(C)=O)[C@H]2O)[C@H](O)[C@H]1O)[C@H](O)/C=C/CCCCCCCCCCCCC

The same reaction in each source database:
- ModelSEED: UDP-N-acetylglucosamine + D-Galactosyl-1,4-N-acetyl-beta-D-glucosaminyl-1,3-beta-D-galactosyl- 1,4-beta-D-glucosylceramide = UDP + N-Acetyl-D-glucosaminyl-1,3-beta-D-galactosyl-1,4-N-acetyl-beta-D- glucosaminyl-1,3-beta-D-galactosyl-1,4-beta-D-glucosylceramide

Names: UDP-N-acetyl-D-glucosamine:beta-D-galactosyl-1,4-N-acetyl-beta-D-glucosaminyl-1,3-beta-D-galactosyl-1,4-beta-D-glucosylceramide beta-1,3-acetylglucosaminyltransferase; R04659; UDP-N-acetyl-D-glucosamine:beta-D-galactosyl-1,4-N-acetyl-beta-D-; beta-1,3-acetylglucosaminyltransferase; glucosaminyl-1,3-beta-D-galactosyl-1,4-beta-D-glucosylceramide; N-acetyllactosaminide beta-1,3-N-acetylglucosaminyltransferase
EC numbers: 2.4.1.149 (N-acetyllactosaminide beta-1,3-N-acetylglucosaminyltransferase); 2.4.1.163 (Transferred entry: 2.4.1.149)
Source identifiers: ModelSEED rxn03183
MetaNetX MNXR134459
